KRT10-AS1
Organism: Homo sapiens
Identifier: Q8N816
Protein name: Uncharacterized protein KRT10-AS1

Regulation collected from pathway and interaction resources:
- FOXP3 (Forkhead box protein P3) regulates transcription of KRT10-AS1 [HTRIdb; PMID 20554955]

Intercellular roles and location: transmembrane, transmembrane predicted